An enzyme

Reaction:
* L-lysine = D-lysine

Reactions in KEGG:
* L-Lysine <=> D-Lysine (R00460)

Substrates:
* L-lysine

Products:
* D-lysine

Pathways:
* Lysine degradation (map00310)
* D-Amino acid metabolism (map00470)
* Metabolic pathways (map01100)

Name of this enzyme: lysine racemase
EC 5.1.1.5
Class: Isomerases > Racemases and epimerases > Acting on amino acids and derivatives
Systematic name: lysine racemase

Comment:
* The enzyme is involved in a lysine catabolic pathway.

Orthologs:
* lysine racemase (K20707)

History:
* EC 5.1.1.5 created 1961

References:
* HUANG HT and DAVISSON JW. Distribution of lysine racemase in bacteria. J Bacteriol 76:495-8 (1958) PMID:13598707
* Huang HT. dl-Lysine production by lysine racemase. Chem Abstr 54:20073 (1960)
* Chen IC et al. Isolation and characterization of a novel lysine racemase from a soil metagenomic library. Appl Environ Microbiol 75:5161-6 (2009) PMID:19502445
* Kato S et al. Lysine racemase from a lactic acid bacterium, Oenococcus oeni: structural basis of substrate specificity. J Biochem 152:505-8 (2012) PMID:23035128
